# asm-1, Protein ASM-1 (Caenorhabditis elegans)

Lipid-related gene in the LIPID MAPS Proteome Database (LMP007800). Gene ID 174131. UniProt Q10916.

Synonyms: CELE_B0252.2
Catalytic Activity: Sphingomyelin + H(2)O = N-acylsphingosine + phosphocholine.
Function: Converts sphingomyelin to ceramide.
Pathway: Lipid metabolism; sphingolipid metabolism.
Similarity: Belongs to the acid sphingomyelinase family.
Similarity: Contains 1 saposin B-type domain.
Subcellular Location: Secreted .
GO function: hydrolase activity, acting on glycosyl bonds (IEA); sphingomyelin phosphodiesterase activity (IDA)
GO process: ceramide biosynthetic process (IDA); sphingomyelin catabolic process (IDA)
GO component: extracellular region (IDA); lysosome (IDA)
Domains: Calcineurin-like phosphoesterase domain, apaH type; Metallo-dependent phosphatase-like; Saposin B; Saposin-like; Sphingomyelin phosphodiesterase